Glycerophospholipid metabolism in Chlamydomonas reinhardtii
Subsystem of iRC1080, a genome-scale metabolic model of Chlamydomonas reinhardtii. It holds 73 reactions and 35 genes.

1. CDP-diacylglycerol synthetase (18:1(11Z)/16:0)
   CTP + 3 H+ + 1-(11Z)-octadecenoyl,2-hexadecanoyl-sn-glycerol 3-phosphate → CDP-1-(9Z)-octadecenoyl,2-hexadecanoyl-sn-glycerol + Diphosphate  (cytosol)
   Genes: CRv4_Au5_s12_g2861_t1 or CRv4_Au5_s3_g10871_t1

2. CDP-diacylglycerol: myo-inositol 3-phosphatidyltransferase (18:1(11Z)/16:0)
   CDP-1-(9Z)-octadecenoyl,2-hexadecanoyl-sn-glycerol + Myo-Inositol → CMP + 2 H+ + 1-Phosphatidyl-D-myo-inositol (1-(11Z)-octadecenoyl,2-hexadecanoyl, 18:1(11Z)/16:0)  (cytosol)
   Genes: CRv4_Au5_s10_g48_t1

3. Phosphatidylglycerolphosphate synthase (18:1(11Z)/16:0)
   CDP-1-(9Z)-octadecenoyl,2-hexadecanoyl-sn-glycerol + Glycerol 3-phosphate → CMP + Phosphatidylglycerophosphate (1-(11Z)-octadecenoyl,2-hexadecanoyl, 18:1(11Z)/16:0)  (cytosol)
   Genes: CRv4_Au5_s11_g2527_t1 or CRv4_Au5_s13_g5152_t1

4. Phosphatidylglycerol phosphate phosphatase (18:1(11Z)/16:0)
   H2O + Phosphatidylglycerophosphate (1-(11Z)-octadecenoyl,2-hexadecanoyl, 18:1(11Z)/16:0) → 2 H+ + Phosphatidylglycerol (1-(11Z)-octadecenoyl,2-hexadecanoyl, 18:1(11Z)/16:0) + Phosphate  (cytosol)

5. CDP-diacylglycerol synthetase (18:1(11Z)/16:0), chloroplast
   CTP + 2 H+ + 1-(11Z)-octadecenoyl,2-hexadecanoyl-sn-glycerol 3-phosphate → CDP-1-(9Z)-octadecenoyl,2-hexadecanoyl-sn-glycerol + Diphosphate  (chloroplast)
   Genes: CRv4_Au5_s12_g2861_t1 or CRv4_Au5_s3_g10871_t1

6. Phosphatidylglycerolphosphate synthase (18:1(11Z)/16:0), chloroplast
   CDP-1-(9Z)-octadecenoyl,2-hexadecanoyl-sn-glycerol + Glycerol 3-phosphate → CMP + Phosphatidylglycerophosphate (1-(11Z)-octadecenoyl,2-hexadecanoyl, 18:1(11Z)/16:0)  (chloroplast)
   Genes: CRv4_Au5_s11_g2527_t1 or CRv4_Au5_s13_g5152_t1

7. Phosphatidylglycerol phosphate phosphatase (18:1(11Z)/16:0), chloroplast
   H2O + Phosphatidylglycerophosphate (1-(11Z)-octadecenoyl,2-hexadecanoyl, 18:1(11Z)/16:0) → 2 H+ + Phosphatidylglycerol (1-(11Z)-octadecenoyl,2-hexadecanoyl, 18:1(11Z)/16:0) + Phosphate  (chloroplast)

8. Phosphatidylglycerol palmitate-delta3t-desaturase (18:1(11Z)/16:1(3E))
   Oxidized ferredoxin + 4 NADPH + O2 + Phosphatidylglycerol (1-(11Z)-octadecenoyl,2-hexadecanoyl, 18:1(11Z)/16:0) → Reduced ferredoxin + 2 H2O + 4 NADP+ + Phosphatidylglycerol (1-(11Z)-octadecenoyl,2-(3E)-hexadecenoyl, 18:1(11Z)/16:1(3E))  (chloroplast)
   Genes: CRv4_Au5_s16_g6229_t1 or CRv4_Au5_s17_g7064_t1 or CRv4_Au5_s3_g10824_t1 or CRv4_Au5_s6_g13523_t1 or CRv4_Au5_s7_g14133_t1

9. CDP-diacylglycerol synthetase (18:1(9Z)/16:0)
   CTP + 3 H+ + 1-(9Z)-octadecenoyl,2-hexadecanoyl-sn-glycerol 3-phosphate → CDP-1-(11Z)-octadecenoyl,2-hexadecanoyl-sn-glycerol + Diphosphate  (cytosol)
   Genes: CRv4_Au5_s12_g2861_t1 or CRv4_Au5_s3_g10871_t1

10. CDP-diacylglycerol: myo-inositol 3-phosphatidyltransferase (18:1(9Z)/16:0)
   CDP-1-(11Z)-octadecenoyl,2-hexadecanoyl-sn-glycerol + Myo-Inositol → CMP + 2 H+ + 1-Phosphatidyl-D-myo-inositol (1-(9Z)-octadecenoyl,2-hexadecanoyl, 18:1(9Z)/16:0)  (cytosol)
   Genes: CRv4_Au5_s10_g48_t1

11. Phosphatidylglycerolphosphate synthase (18:1(9Z)/16:0)
   CDP-1-(11Z)-octadecenoyl,2-hexadecanoyl-sn-glycerol + Glycerol 3-phosphate → CMP + Phosphatidylglycerophosphate (1-(9Z)-octadecenoyl,2-hexadecanoyl, 18:1(9Z)/16:0)  (cytosol)
   Genes: CRv4_Au5_s11_g2527_t1 or CRv4_Au5_s13_g5152_t1

12. Phosphatidylglycerol phosphate phosphatase (18:1(9Z)/16:0)
   H2O + Phosphatidylglycerophosphate (1-(9Z)-octadecenoyl,2-hexadecanoyl, 18:1(9Z)/16:0) → 2 H+ + Phosphatidylglycerol (1-(9Z)-octadecenoyl,2-hexadecanoyl, 18:1(9Z)/16:0) + Phosphate  (cytosol)

13. CDP-diacylglycerol synthetase (18:1(9Z)/16:0), chloroplast
   CTP + 2 H+ + 1-(9Z)-octadecenoyl,2-hexadecanoyl-sn-glycerol 3-phosphate → CDP-1-(11Z)-octadecenoyl,2-hexadecanoyl-sn-glycerol + Diphosphate  (chloroplast)
   Genes: CRv4_Au5_s12_g2861_t1 or CRv4_Au5_s3_g10871_t1

14. Phosphatidylglycerolphosphate synthase (18:1(9Z)/16:0), chloroplast
   CDP-1-(11Z)-octadecenoyl,2-hexadecanoyl-sn-glycerol + Glycerol 3-phosphate → CMP + Phosphatidylglycerophosphate (1-(9Z)-octadecenoyl,2-hexadecanoyl, 18:1(9Z)/16:0)  (chloroplast)
   Genes: CRv4_Au5_s11_g2527_t1 or CRv4_Au5_s13_g5152_t1

15. Phosphatidylglycerol phosphate phosphatase (18:1(9Z)/16:0), chloroplast
   H2O + Phosphatidylglycerophosphate (1-(9Z)-octadecenoyl,2-hexadecanoyl, 18:1(9Z)/16:0) → 2 H+ + Phosphatidylglycerol (1-(9Z)-octadecenoyl,2-hexadecanoyl, 18:1(9Z)/16:0) + Phosphate  (chloroplast)

16. Phosphatidylglycerol palmitate-delta3t-desaturase (18:1(9Z)/16:1(3E))
   Oxidized ferredoxin + 4 NADPH + O2 + Phosphatidylglycerol (1-(9Z)-octadecenoyl,2-hexadecanoyl, 18:1(9Z)/16:0) → Reduced ferredoxin + 2 H2O + 4 NADP+ + Phosphatidylglycerol (1-(9Z)-octadecenoyl,2-(3E)-hexadecenoyl, 18:1(9Z)/16:1(3E))  (chloroplast)
   Genes: CRv4_Au5_s16_g6229_t1 or CRv4_Au5_s17_g7064_t1 or CRv4_Au5_s3_g10824_t1 or CRv4_Au5_s6_g13523_t1 or CRv4_Au5_s7_g14133_t1

17. Omega-6 desaturase (18:2(9Z,12Z)/16:0) (PG)
   Oxidized ferredoxin + 4 NADPH + O2 + Phosphatidylglycerol (1-(9Z)-octadecenoyl,2-hexadecanoyl, 18:1(9Z)/16:0) → Reduced ferredoxin + 2 H2O + 4 NADP+ + Phosphatidylglycerol (1-(9Z,12Z)-octadecadienoyl,2-hexadecanoyl, 18:2(9Z,12Z)/16:0)  (chloroplast)
   Genes: (CRv4_Au5_s13_g4871_t1 and CRv4_Au5_s16_g6229_t1) or (CRv4_Au5_s13_g4871_t1 and CRv4_Au5_s17_g7064_t1) or (CRv4_Au5_s13_g4871_t1 and CRv4_Au5_s3_g10824_t1) or (CRv4_Au5_s13_g4871_t1 and CRv4_Au5_s6_g13523_t1) or (CRv4_Au5_s13_g4871_t1 and CRv4_Au5_s7_g14133_t1)

18. Phosphatidylglycerol palmitate-delta3t-desaturase (18:2(9Z,12Z)/16:1(3E))
   Oxidized ferredoxin + 4 NADPH + O2 + Phosphatidylglycerol (1-(9Z,12Z)-octadecadienoyl,2-hexadecanoyl, 18:2(9Z,12Z)/16:0) → Reduced ferredoxin + 2 H2O + 4 NADP+ + Phosphatidylglycerol (1-(9Z,12Z)-octadecadienoyl,2-(3E)-hexadecenoyl, 18:2(9Z,12Z)/16:1(3E))  (chloroplast)
   Genes: CRv4_Au5_s16_g6229_t1 or CRv4_Au5_s17_g7064_t1 or CRv4_Au5_s3_g10824_t1 or CRv4_Au5_s6_g13523_t1 or CRv4_Au5_s7_g14133_t1

19. Omega-3 desaturase (18:3(9Z,12Z,15Z)/16:0) (PG)
   Oxidized ferredoxin + 4 NADPH + O2 + Phosphatidylglycerol (1-(9Z,12Z)-octadecadienoyl,2-hexadecanoyl, 18:2(9Z,12Z)/16:0) → Reduced ferredoxin + 2 H2O + 4 NADP+ + Phosphatidylglycerol (1-(9Z,12Z,15Z)-octadecatrienoyl,2-hexadecanoyl, 18:3(9Z,12Z,15Z)/16:0)  (chloroplast)
   Genes: (CRv4_Au5_s1_g1737_t1 and CRv4_Au5_s16_g6229_t1) or (CRv4_Au5_s1_g1737_t1 and CRv4_Au5_s17_g7064_t1) or (CRv4_Au5_s1_g1737_t1 and CRv4_Au5_s3_g10824_t1) or (CRv4_Au5_s1_g1737_t1 and CRv4_Au5_s6_g13523_t1) or (CRv4_Au5_s1_g1737_t1 and CRv4_Au5_s7_g14133_t1)

20. Phosphatidylglycerol palmitate-delta3t-desaturase (18:3(9Z,12Z,15Z)/16:1(3E))
   Oxidized ferredoxin + 4 NADPH + O2 + Phosphatidylglycerol (1-(9Z,12Z,15Z)-octadecatrienoyl,2-hexadecanoyl, 18:3(9Z,12Z,15Z)/16:0) → Reduced ferredoxin + 2 H2O + 4 NADP+ + Phosphatidylglycerol (1-(9Z,12Z,15Z)-octadecatrienoyl,2-(3E)-hexadecenoyl, 18:3(9Z,12Z,15Z)/16:1(3E))  (chloroplast)
   Genes: CRv4_Au5_s16_g6229_t1 or CRv4_Au5_s17_g7064_t1 or CRv4_Au5_s3_g10824_t1 or CRv4_Au5_s6_g13523_t1 or CRv4_Au5_s7_g14133_t1

21. Glycerol-3-phosphate dehydrogenase (NAD), EC 1.1.1.8, 1.1.1.94
   Dihydroxyacetone phosphate + H+ + NADH ⇌ Glycerol 3-phosphate + NAD+  (chloroplast)
   Genes: CRv4_Au5_s1_g2028_t1 or CRv4_Au5_s1_g2031_t1 or CRv4_Au5_s10_g86_t1 or CRv4_Au5_s2_g9247_t1

22. Glycerol-3-phosphate dehydrogenase [NAD(P)], EC 1.1.1.94
   Dihydroxyacetone phosphate + H+ + NADPH ⇌ Glycerol 3-phosphate + NADP+  (chloroplast)
   Genes: CRv4_Au5_s2_g9247_t1

23. Glycerol-3-phosphate oxidase, EC 1.1.3.21
   Dihydroxyacetone phosphate + Hydrogen peroxide ⇌ Glycerol 3-phosphate + O2  (chloroplast)
   Genes: CRv4_Au5_s13_g4614_t1

24. Serine decarboxylase, EC 4.1.1
   H+ + L-Serine → CO2 + Ethanolamine  (cytosol)
   Genes: CRv4_Au5_s1_g1730_t1

25. Ethanolamine kinase, EC 2.7.1.82
   ATP + Ethanolamine → ADP + Ethanolamine phosphate + H+  (cytosol)
   Genes: CRv4_Au5_s6_g13229_t1

26. Phosphoethanolamine cytidyltransferase, EC 2.7.7.14
   CTP + Ethanolamine phosphate + H+ → CDPethanolamine + Diphosphate  (cytosol)
   Genes: CRv4_Au5_s12_g3844_t1

27. CDP-ethanolamine: diacylglycerol ethanolamine phosphotransferase (18:0/18:1(9Z))
   1,2-Diacyl-sn-glycerol (1-octadecanoyl,2-(9Z)-octadecenoyl, 18:0/18:1(9Z)) + CDPethanolamine → CMP + H+ + Phosphatidylethanolamine (18:0/18:1(9Z))  (cytosol)
   Genes: CRv4_Au5_s12_g3833_t1

28. Phospholipase A2 (18:0/18:1(9Z))
   H2O + Phosphatidylethanolamine (18:0/18:1(9Z)) → 1-Acyl-sn-glycero-3-phosphoethanolamine (n-C18:0) + H+ + Octadecenoate (18:1(9Z))  (cytosol)
   Genes: CRv4_Au5_s10_g155_t1 or CRv4_Au5_s2_g8700_t1 or CRv4_Au5_s3_g10664_t1

29. 1-acylglycerophosphoethanolamine O-acyltransferase (18:0/18:1(9Z))
   1-Acyl-sn-glycero-3-phosphoethanolamine (n-C18:0) + (9Z)-octadecenoyl-coa → CoA + Phosphatidylethanolamine (18:0/18:1(9Z))  (cytosol)
   Genes: CRv4_Au5_s17_g7191_t1 or CRv4_Au5_s3_g10800_t1 or CRv4_Au5_s65_g13657_t1

30. Phospholipase D (18:0/18:1(9Z))
   H2O + Phosphatidylethanolamine (18:0/18:1(9Z)) → Ethanolamine + H+ + 1-octadecanoyl,2-(9Z)-octadecenoyl-sn-glycerol 3-phosphate  (cytosol)
   Genes: CRv4_Au5_s13_g4899_t1

31. 1-acylglycerophosphoethanolamine O-acyltransferase (18:0/18:2(9Z,12Z))
   1-Acyl-sn-glycero-3-phosphoethanolamine (n-C18:0) + Linoleic coenzyme A → CoA + Phosphatidylethanolamine (18:0/18:2(9Z,12Z))  (cytosol)
   Genes: CRv4_Au5_s17_g7191_t1 or CRv4_Au5_s3_g10800_t1 or CRv4_Au5_s65_g13657_t1

32. Phospholipase A2 (18:0/18:2(9Z,12Z))
   H2O + Phosphatidylethanolamine (18:0/18:2(9Z,12Z)) → 1-Acyl-sn-glycero-3-phosphoethanolamine (n-C18:0) + H+ + Linoleic acid (all cis C18:2) n-6  (cytosol)
   Genes: CRv4_Au5_s10_g155_t1 or CRv4_Au5_s2_g8700_t1 or CRv4_Au5_s3_g10664_t1

33. 1-acylglycerophosphoethanolamine O-acyltransferase (18:0/18:3(5Z,12Z,15Z))
   1-Acyl-sn-glycero-3-phosphoethanolamine (n-C18:0) + Pinolenyl-coa → CoA + Phosphatidylethanolamine (18:0/18:3(5Z,9Z,12Z))  (cytosol)
   Genes: CRv4_Au5_s17_g7191_t1 or CRv4_Au5_s3_g10800_t1 or CRv4_Au5_s65_g13657_t1

34. Phospholipase A2 (18:0/18:3(5Z,12Z,15Z))
   H2O + Phosphatidylethanolamine (18:0/18:3(5Z,9Z,12Z)) → 1-Acyl-sn-glycero-3-phosphoethanolamine (n-C18:0) + H+ + Pinolenic acid (18:3(5Z,9Z,12Z))  (cytosol)
   Genes: CRv4_Au5_s10_g155_t1 or CRv4_Au5_s2_g8700_t1 or CRv4_Au5_s3_g10664_t1

35. 1-acylglycerophosphoethanolamine O-acyltransferase (18:0/18:4(5Z,9Z,12Z,15Z))
   1-Acyl-sn-glycero-3-phosphoethanolamine (n-C18:0) + Coniferonyl-coa → CoA + Phosphatidylethanolamine (18:0/18:4(5Z,9Z,12Z,15Z))  (cytosol)
   Genes: CRv4_Au5_s17_g7191_t1 or CRv4_Au5_s3_g10800_t1 or CRv4_Au5_s65_g13657_t1

36. Phospholipase A2 (18:0/18:4(5Z,9Z,12Z,15Z))
   H2O + Phosphatidylethanolamine (18:0/18:4(5Z,9Z,12Z,15Z)) → 1-Acyl-sn-glycero-3-phosphoethanolamine (n-C18:0) + Coniferonic acid (18:4(5Z,9Z,12Z,15Z))  (cytosol)
   Genes: CRv4_Au5_s10_g155_t1 or CRv4_Au5_s2_g8700_t1 or CRv4_Au5_s3_g10664_t1

37. Lysophospholipase (18:0)
   1-Acyl-sn-glycero-3-phosphoethanolamine (n-C18:0) + H2O → Sn-Glycero-3-phosphoethanolamine + H+ + Octadecanoate (n-C18:0)  (cytosol)
   Genes: CRv4_Au5_s1_g1012_t1 or CRv4_Au5_s10_g155_t1 or CRv4_Au5_s2_g9006_t1 or CRv4_Au5_s6_g12644_t1

38. Glycerophosphodiester phosphodiesterase (Glycerophosphoethanolamine), EC 3.1.4.46, 3.1.4.2
   Sn-Glycero-3-phosphoethanolamine + H2O → Ethanolamine + Glycerol 3-phosphate + H+  (cytosol)
   Genes: CRv4_Au5_s16_g6730_t1 or CRv4_Au5_s16_g6731_t1 or CRv4_Au5_s17_g7043_t1 or CRv4_Au5_s3_g11213_t1

39. Phospholipase D (18:0/18:4(5Z,9Z,12Z,15Z))
   H2O + Phosphatidylethanolamine (18:0/18:4(5Z,9Z,12Z,15Z)) → Ethanolamine + H+ + 1-octadecanoyl,2-(5Z,9Z,12Z,15Z)-octadecatetraenoyl-sn-glycerol 3-phosphate  (cytosol)
   Genes: CRv4_Au5_s13_g4899_t1

40. Phospholipase D (18:0/18:3(5Z,12Z,15Z))
   H2O + Phosphatidylethanolamine (18:0/18:3(5Z,9Z,12Z)) → Ethanolamine + H+ + 1-octadecanoyl,2-(5Z,9Z,12Z)-octadecatrienoyl-sn-glycerol 3-phosphate  (cytosol)
   Genes: CRv4_Au5_s13_g4899_t1

41. Phospholipase D (18:0/18:2(9Z,12Z))
   H2O + Phosphatidylethanolamine (18:0/18:2(9Z,12Z)) → Ethanolamine + H+ + 1-octadecanoyl,2-(9Z,12Z)-octadecadienoyl-sn-glycerol 3-phosphate  (cytosol)
   Genes: CRv4_Au5_s13_g4899_t1

42. CDP-ethanolamine: diacylglycerol ethanolamine phosphotransferase (18:1(11Z)/18:1(9Z))
   1,2-Diacyl-sn-glycerol (1-(11Z)-octadecenoyl,2-(9Z)-octadecenoyl, 18:1(11Z)/18:1(9Z)) + CDPethanolamine → CMP + H+ + Phosphatidylethanolamine (18:1(11Z)/18:1(9Z))  (cytosol)
   Genes: CRv4_Au5_s12_g3833_t1

43. Phospholipase A2 (18:1(11Z)/18:1(9Z))
   H2O + Phosphatidylethanolamine (18:1(11Z)/18:1(9Z)) → 1-Acyl-sn-glycero-3-phosphoethanolamine (18:1(11Z)) + H+ + Octadecenoate (18:1(9Z))  (cytosol)
   Genes: CRv4_Au5_s10_g155_t1 or CRv4_Au5_s2_g8700_t1 or CRv4_Au5_s3_g10664_t1

44. 1-acylglycerophosphoethanolamine O-acyltransferase (18:1(11Z)/18:1(9Z))
   1-Acyl-sn-glycero-3-phosphoethanolamine (18:1(11Z)) + (9Z)-octadecenoyl-coa → CoA + Phosphatidylethanolamine (18:1(11Z)/18:1(9Z))  (cytosol)
   Genes: CRv4_Au5_s17_g7191_t1 or CRv4_Au5_s3_g10800_t1 or CRv4_Au5_s65_g13657_t1

45. Phospholipase D (18:1(11Z)/18:1(9Z))
   H2O + Phosphatidylethanolamine (18:1(11Z)/18:1(9Z)) → Ethanolamine + H+ + 1-(11Z)-octadecenoyl,2-(9Z)-octadecenoyl-sn-glycerol 3-phosphate  (cytosol)
   Genes: CRv4_Au5_s13_g4899_t1

46. 1-acylglycerophosphoethanolamine O-acyltransferase (18:1(11Z)/18:2(9Z,12Z))
   1-Acyl-sn-glycero-3-phosphoethanolamine (18:1(11Z)) + Linoleic coenzyme A → CoA + Phosphatidylethanolamine (18:1(11Z)/18:2(9Z,12Z))  (cytosol)
   Genes: CRv4_Au5_s17_g7191_t1 or CRv4_Au5_s3_g10800_t1 or CRv4_Au5_s65_g13657_t1

47. Phospholipase A2 (18:1(11Z)/18:2(9Z,12Z))
   H2O + Phosphatidylethanolamine (18:1(11Z)/18:2(9Z,12Z)) → 1-Acyl-sn-glycero-3-phosphoethanolamine (18:1(11Z)) + H+ + Linoleic acid (all cis C18:2) n-6  (cytosol)
   Genes: CRv4_Au5_s10_g155_t1 or CRv4_Au5_s2_g8700_t1 or CRv4_Au5_s3_g10664_t1

48. Lysophospholipase (18:1(11Z))
   1-Acyl-sn-glycero-3-phosphoethanolamine (18:1(11Z)) + H2O → Sn-Glycero-3-phosphoethanolamine + H+ + Octadecenoate (n-C18:1)  (cytosol)
   Genes: CRv4_Au5_s1_g1012_t1 or CRv4_Au5_s10_g155_t1 or CRv4_Au5_s2_g9006_t1 or CRv4_Au5_s6_g12644_t1

49. 1-acylglycerophosphoethanolamine O-acyltransferase (18:1(11Z)/18:3(5Z,12Z,15Z))
   1-Acyl-sn-glycero-3-phosphoethanolamine (18:1(11Z)) + Pinolenyl-coa → CoA + Phosphatidylethanolamine (18:1(11Z)/18:3(5Z,9Z,12Z))  (cytosol)
   Genes: CRv4_Au5_s17_g7191_t1 or CRv4_Au5_s3_g10800_t1 or CRv4_Au5_s65_g13657_t1

50. Phospholipase A2 (18:1(11Z)/18:3(5Z,12Z,15Z))
   H2O + Phosphatidylethanolamine (18:1(11Z)/18:3(5Z,9Z,12Z)) → 1-Acyl-sn-glycero-3-phosphoethanolamine (18:1(11Z)) + H+ + Pinolenic acid (18:3(5Z,9Z,12Z))  (cytosol)
   Genes: CRv4_Au5_s10_g155_t1 or CRv4_Au5_s2_g8700_t1 or CRv4_Au5_s3_g10664_t1

51. 1-acylglycerophosphoethanolamine O-acyltransferase (18:1(11Z)/18:4(5Z,9Z,12Z,15Z))
   1-Acyl-sn-glycero-3-phosphoethanolamine (18:1(11Z)) + Coniferonyl-coa → CoA + Phosphatidylethanolamine (18:1(11Z)/18:4(5Z,9Z,12Z,15Z))  (cytosol)
   Genes: CRv4_Au5_s17_g7191_t1 or CRv4_Au5_s3_g10800_t1 or CRv4_Au5_s65_g13657_t1

52. Phospholipase A2 (18:1(11Z)/18:4(5Z,9Z,12Z,15Z))
   H2O + Phosphatidylethanolamine (18:1(11Z)/18:4(5Z,9Z,12Z,15Z)) → 1-Acyl-sn-glycero-3-phosphoethanolamine (18:1(11Z)) + Coniferonic acid (18:4(5Z,9Z,12Z,15Z))  (cytosol)
   Genes: CRv4_Au5_s10_g155_t1 or CRv4_Au5_s2_g8700_t1 or CRv4_Au5_s3_g10664_t1

53. Phospholipase D (18:1(11Z)/18:4(5Z,9Z,12Z,15Z))
   H2O + Phosphatidylethanolamine (18:1(11Z)/18:4(5Z,9Z,12Z,15Z)) → Ethanolamine + H+ + 1-(11Z)-octadecenoyl,2-(5Z,9Z,12Z,15Z)-octadecatetraenoyl-sn-glycerol 3-phosphate  (cytosol)
   Genes: CRv4_Au5_s13_g4899_t1

54. Phospholipase D (18:1(11Z)/18:3(5Z,12Z,15Z))
   H2O + Phosphatidylethanolamine (18:1(11Z)/18:3(5Z,9Z,12Z)) → Ethanolamine + H+ + 1-(11Z)-octadecenoyl,2-(5Z,9Z,12Z)-octadecatrienoyl-sn-glycerol 3-phosphate  (cytosol)
   Genes: CRv4_Au5_s13_g4899_t1

55. Phospholipase D (18:1(11Z)/18:2(9Z,12Z))
   H2O + Phosphatidylethanolamine (18:1(11Z)/18:2(9Z,12Z)) → Ethanolamine + H+ + 1-(11Z)-octadecenoyl,2-(9Z,12Z)-octadecadienoyl-sn-glycerol 3-phosphate  (cytosol)
   Genes: CRv4_Au5_s13_g4899_t1

56. CDP-ethanolamine: diacylglycerol ethanolamine phosphotransferase (18:1(9Z)/18:1(9Z))
   1,2-Diacyl-sn-glycerol (1,2-di-(9Z)-octadecenoyl, 18:1(9Z)/18:1(9Z)) + CDPethanolamine → CMP + H+ + Phosphatidylethanolamine (18:1(9Z)/18:1(9Z))  (cytosol)
   Genes: CRv4_Au5_s12_g3833_t1

57. Phospholipase A2 (18:1(9Z)/18:1(9Z))
   H2O + Phosphatidylethanolamine (18:1(9Z)/18:1(9Z)) → 1-Acyl-sn-glycero-3-phosphoethanolamine (18:1(9Z)) + H+ + Octadecenoate (18:1(9Z))  (cytosol)
   Genes: CRv4_Au5_s10_g155_t1 or CRv4_Au5_s2_g8700_t1 or CRv4_Au5_s3_g10664_t1

58. Lysophospholipase (18:1(9Z))
   1-Acyl-sn-glycero-3-phosphoethanolamine (18:1(9Z)) + H2O → Sn-Glycero-3-phosphoethanolamine + H+ + Octadecenoate (18:1(9Z))  (cytosol)
   Genes: CRv4_Au5_s1_g1012_t1 or CRv4_Au5_s10_g155_t1 or CRv4_Au5_s2_g9006_t1 or CRv4_Au5_s6_g12644_t1

59. 1-acylglycerophosphoethanolamine O-acyltransferase (18:1(9Z)/18:1(9Z))
   1-Acyl-sn-glycero-3-phosphoethanolamine (18:1(9Z)) + (9Z)-octadecenoyl-coa → CoA + Phosphatidylethanolamine (18:1(9Z)/18:1(9Z))  (cytosol)
   Genes: CRv4_Au5_s17_g7191_t1 or CRv4_Au5_s3_g10800_t1 or CRv4_Au5_s65_g13657_t1

60. Phospholipase D (18:1(9Z)/18:1(9Z))
   H2O + Phosphatidylethanolamine (18:1(9Z)/18:1(9Z)) → Ethanolamine + H+ + 1,2-di-(9Z)-octadecenoyl-sn-glycerol 3-phosphate  (cytosol)
   Genes: CRv4_Au5_s13_g4899_t1

61. 1-acylglycerophosphoethanolamine O-acyltransferase (18:1(9Z)/18:2(9Z,12Z))
   1-Acyl-sn-glycero-3-phosphoethanolamine (18:1(9Z)) + Linoleic coenzyme A → CoA + Phosphatidylethanolamine (18:1(9Z)/18:2(9Z,12Z))  (cytosol)
   Genes: CRv4_Au5_s17_g7191_t1 or CRv4_Au5_s3_g10800_t1 or CRv4_Au5_s65_g13657_t1

62. Phospholipase A2 (18:1(9Z)/18:2(9Z,12Z))
   H2O + Phosphatidylethanolamine (18:1(9Z)/18:2(9Z,12Z)) → 1-Acyl-sn-glycero-3-phosphoethanolamine (18:1(9Z)) + H+ + Linoleic acid (all cis C18:2) n-6  (cytosol)
   Genes: CRv4_Au5_s10_g155_t1 or CRv4_Au5_s2_g8700_t1 or CRv4_Au5_s3_g10664_t1

63. 1-acylglycerophosphoethanolamine O-acyltransferase (18:1(9Z)/18:3(5Z,12Z,15Z))
   1-Acyl-sn-glycero-3-phosphoethanolamine (18:1(9Z)) + Pinolenyl-coa → CoA + Phosphatidylethanolamine (18:1(9Z)/18:3(5Z,9Z,12Z))  (cytosol)
   Genes: CRv4_Au5_s17_g7191_t1 or CRv4_Au5_s3_g10800_t1 or CRv4_Au5_s65_g13657_t1

64. Phospholipase A2 (18:1(9Z)/18:3(5Z,12Z,15Z))
   H2O + Phosphatidylethanolamine (18:1(9Z)/18:3(5Z,9Z,12Z)) → 1-Acyl-sn-glycero-3-phosphoethanolamine (18:1(9Z)) + H+ + Pinolenic acid (18:3(5Z,9Z,12Z))  (cytosol)
   Genes: CRv4_Au5_s10_g155_t1 or CRv4_Au5_s2_g8700_t1 or CRv4_Au5_s3_g10664_t1

65. 1-acylglycerophosphoethanolamine O-acyltransferase (18:1(9Z)/18:4(5Z,9Z,12Z,15Z))
   1-Acyl-sn-glycero-3-phosphoethanolamine (18:1(9Z)) + Coniferonyl-coa → CoA + Phosphatidylethanolamine (18:1(9Z)/18:4(5Z,9Z,12Z,15Z))  (cytosol)
   Genes: CRv4_Au5_s17_g7191_t1 or CRv4_Au5_s3_g10800_t1 or CRv4_Au5_s65_g13657_t1

66. Phospholipase A2 (18:1(9Z)/18:4(5Z,9Z,12Z,15Z))
   H2O + Phosphatidylethanolamine (18:1(9Z)/18:4(5Z,9Z,12Z,15Z)) → 1-Acyl-sn-glycero-3-phosphoethanolamine (18:1(9Z)) + Coniferonic acid (18:4(5Z,9Z,12Z,15Z))  (cytosol)
   Genes: CRv4_Au5_s10_g155_t1 or CRv4_Au5_s2_g8700_t1 or CRv4_Au5_s3_g10664_t1

67. Phospholipase D (18:1(9Z)/18:4(5Z,9Z,12Z,15Z))
   H2O + Phosphatidylethanolamine (18:1(9Z)/18:4(5Z,9Z,12Z,15Z)) → Ethanolamine + H+ + 1-(9Z)-octadecenoyl,2-(5Z,9Z,12Z,15Z)-octadecatetraenoyl-sn-glycerol 3-phosphate  (cytosol)
   Genes: CRv4_Au5_s13_g4899_t1

68. Phospholipase D (18:1(9Z)/18:3(5Z,12Z,15Z))
   H2O + Phosphatidylethanolamine (18:1(9Z)/18:3(5Z,9Z,12Z)) → Ethanolamine + H+ + 1-(9Z)-octadecenoyl,2-(5Z,9Z,12Z)-octadecatrienoyl-sn-glycerol 3-phosphate  (cytosol)
   Genes: CRv4_Au5_s13_g4899_t1

69. Phospholipase D (18:1(9Z)/18:2(9Z,12Z))
   H2O + Phosphatidylethanolamine (18:1(9Z)/18:2(9Z,12Z)) → Ethanolamine + H+ + 1-(9Z)-octadecenoyl,2-(9Z,12Z)-octadecadienoyl-sn-glycerol 3-phosphate  (cytosol)
   Genes: CRv4_Au5_s13_g4899_t1

70. 1-acylglycerophosphoethanolamine O-acyltransferase (18:2(9Z,12Z)/18:3(5Z,12Z,15Z))
   1-Acyl-sn-glycero-3-phosphoethanolamine (18:2(9Z,12Z)) + Pinolenyl-coa → CoA + Phosphatidylethanolamine (18:2(9Z,12Z)/18:3(5Z,9Z,12Z))  (cytosol)
   Genes: CRv4_Au5_s17_g7191_t1 or CRv4_Au5_s3_g10800_t1 or CRv4_Au5_s65_g13657_t1

71. Phospholipase A2 (18:2(9Z,12Z)/18:3(5Z,12Z,15Z))
   H2O + Phosphatidylethanolamine (18:2(9Z,12Z)/18:3(5Z,9Z,12Z)) → 1-Acyl-sn-glycero-3-phosphoethanolamine (18:2(9Z,12Z)) + H+ + Pinolenic acid (18:3(5Z,9Z,12Z))  (cytosol)
   Genes: CRv4_Au5_s10_g155_t1 or CRv4_Au5_s2_g8700_t1 or CRv4_Au5_s3_g10664_t1

72. Lysophospholipase (18:2(9Z,12Z))
   1-Acyl-sn-glycero-3-phosphoethanolamine (18:2(9Z,12Z)) + H2O → Sn-Glycero-3-phosphoethanolamine + H+ + Linoleic acid (all cis C18:2) n-6  (cytosol)
   Genes: CRv4_Au5_s1_g1012_t1 or CRv4_Au5_s10_g155_t1 or CRv4_Au5_s2_g9006_t1 or CRv4_Au5_s6_g12644_t1

73. Phospholipase D (18:2(9Z,12Z)/18:3(5Z,12Z,15Z))
   H2O + Phosphatidylethanolamine (18:2(9Z,12Z)/18:3(5Z,9Z,12Z)) → Ethanolamine + H+ + 1-(9Z,12Z)-octadecadienoyl,2-(5Z,9Z,12Z)-octadecatrienoyl-sn-glycerol 3-phosphate  (cytosol)
   Genes: CRv4_Au5_s13_g4899_t1

Genes: CRv4_Au5_s17_g7191_t1, CRv4_Au5_s3_g10800_t1, CRv4_Au5_s65_g13657_t1, CRv4_Au5_s10_g48_t1, CRv4_Au5_s12_g2861_t1, CRv4_Au5_s3_g10871_t1, CRv4_Au5_s6_g13229_t1, CRv4_Au5_s12_g3833_t1, CRv4_Au5_s1_g2028_t1, CRv4_Au5_s1_g2031_t1, CRv4_Au5_s10_g86_t1, CRv4_Au5_s2_g9247_t1, CRv4_Au5_s13_g4614_t1, CRv4_Au5_s16_g6730_t1, CRv4_Au5_s16_g6731_t1, CRv4_Au5_s17_g7043_t1, CRv4_Au5_s3_g11213_t1, CRv4_Au5_s1_g1012_t1, CRv4_Au5_s10_g155_t1, CRv4_Au5_s2_g9006_t1, CRv4_Au5_s6_g12644_t1, CRv4_Au5_s12_g3844_t1, CRv4_Au5_s16_g6229_t1, CRv4_Au5_s17_g7064_t1, CRv4_Au5_s3_g10824_t1, CRv4_Au5_s6_g13523_t1, CRv4_Au5_s7_g14133_t1, CRv4_Au5_s2_g8700_t1, CRv4_Au5_s3_g10664_t1, CRv4_Au5_s11_g2527_t1, CRv4_Au5_s13_g5152_t1, CRv4_Au5_s1_g1737_t1, CRv4_Au5_s13_g4871_t1, CRv4_Au5_s13_g4899_t1, CRv4_Au5_s1_g1730_t1